Chlorpyrifos (part 8 of 8)
Rattus norvegicus, Comparative Toxicogenomics Database, MeSH D004390

- Farnesol inhibits the reaction [[Chlorpyrifos affects nitric oxide metabolic process] which results in increased abundance of Nitric Oxide], in Kidney (PMID 38849050)
- Chlorpyrifos affects norepinephrine biosynthetic process, in Liver (PMID 21453761)
- Chlorpyrifos affects norepinephrine biosynthetic process, in Heart (PMID 21453761)
- Chlorpyrifos promotes the reaction [Nicotine results in increased norepinephrine biosynthetic process], in Cerebral Cortex (PMID 26419632)
- Chlorpyrifos results in decreased norepinephrine biosynthetic process, in Cerebellum (PMID 26419632)
- Nicotine inhibits the reaction [Chlorpyrifos results in decreased norepinephrine biosynthetic process], in Cerebellum (PMID 26419632)
- Chlorpyrifos affects the reaction [Streptozocin results in increased plasma lipoprotein particle assembly], in Plasma (PMID 31400774)
- Chlorpyrifos results in increased plasma lipoprotein particle assembly, in Plasma (PMID 31400774)
- [Propolis co-treated with Chlorpyrifos] inhibits the reaction [Streptozocin results in increased plasma lipoprotein particle assembly], in Plasma (PMID 31400774)
- [Propolis co-treated with Streptozocin co-treated with Chlorpyrifos] results in increased plasma lipoprotein particle assembly, in Plasma (PMID 31400774)
- Propolis inhibits the reaction [[Streptozocin co-treated with Chlorpyrifos] results in increased plasma lipoprotein particle assembly], in Plasma (PMID 31400774)
- Streptozocin affects the reaction [Chlorpyrifos results in increased plasma lipoprotein particle assembly], in Plasma (PMID 31400774)
- [Streptozocin co-treated with Chlorpyrifos] results in increased plasma lipoprotein particle assembly, in Plasma (PMID 31400774)
- Chlorpyrifos results in increased positive regulation of apoptotic process, in Testis (PMID 31823260)
- Plant Extracts inhibits the reaction [Chlorpyrifos results in increased positive regulation of apoptotic process], in Testis (PMID 31823260)
- Chlorpyrifos inhibits the reaction [[Potassium Cyanide results in increased regulation of systemic arterial blood pressure by chemoreceptor signaling] which results in increased positive regulation of blood pressure], in Cardiovascular System (PMID 29471072)
- Chlorpyrifos promotes the reaction [[Propolis co-treated with Streptozocin] results in increased positive regulation of cytolysis], in Heart (PMID 31400774)
- Chlorpyrifos promotes the reaction [Streptozocin results in increased positive regulation of cytolysis], in Heart (PMID 31400774)
- Chlorpyrifos results in increased positive regulation of cytolysis, in Lymphocytes (PMID 27941166)
- [Propolis co-treated with Chlorpyrifos] inhibits the reaction [Streptozocin results in increased positive regulation of cytolysis], in Heart (PMID 31400774)
- [Propolis co-treated with Streptozocin co-treated with Chlorpyrifos] results in increased positive regulation of cytolysis, in Heart (PMID 31400774)
- Propolis inhibits the reaction [[Streptozocin co-treated with Chlorpyrifos] results in increased positive regulation of cytolysis], in Heart (PMID 31400774)
- [Streptozocin co-treated with Chlorpyrifos] results in increased positive regulation of cytolysis, in Heart (PMID 31400774)
- [Streptozocin results in increased susceptibility to Chlorpyrifos] which results in increased positive regulation of cytolysis, in Heart (PMID 31400774)
- Chlorpyrifos results in increased positive regulation of defecation, in Feces (PMID 29471072)
- Chlorpyrifos results in increased positive regulation of gamma-aminobutyric acid secretion, in Cerebellum (PMID 28975519)
- Chlorpyrifos results in decreased positive regulation of glial cell differentiation, in Neural Stem Cells, Cells, Cultured (PMID 27816694)
- Chlorpyrifos results in increased positive regulation of insulin secretion, in Serum (PMID 32685429)
- Chlorpyrifos results in increased positive regulation of locomotion involved in locomotory behavior (PMID 28975519)
- [Pyridostigmine Bromide co-treated with Permethrin co-treated with Chlorpyrifos] results in increased positive regulation of membrane hyperpolarization, in Ganglia, Spinal, Nociceptors (PMID 26409647)
- Chlorpyrifos results in decreased positive regulation of multicellular organism growth (PMID 25643018)
- [Pyridostigmine Bromide co-treated with Permethrin co-treated with Chlorpyrifos] promotes the reaction [oxotremorine M results in increased positive regulation of neuronal action potential], in Ganglia, Spinal, Nociceptors (PMID 26409647)
- [Pyridostigmine Bromide co-treated with Permethrin co-treated with Chlorpyrifos] promotes the reaction [[oxotremorine M results in increased positive regulation of neuronal action potential] which results in increased spike train], in Ganglia, Spinal, Nociceptors (PMID 26409647)
- Berberine inhibits the reaction [Chlorpyrifos results in increased positive regulation of neuron apoptotic process], in Hippocampus, Neurons (PMID 35439518)
- Chlorpyrifos results in increased positive regulation of neuron apoptotic process, in Hippocampus, Neurons (PMID 35439518)
- Chlorpyrifos inhibits the reaction [NGF protein results in increased positive regulation of neuron projection development], in PC12 Cells (PMID 28385489)
- Chlorpyrifos results in increased positive regulation of nitric oxide biosynthetic process, in Testis (PMID 31823260)
- Plant Extracts inhibits the reaction [Chlorpyrifos results in increased positive regulation of nitric oxide biosynthetic process], in Testis (PMID 31823260)
- Berberine inhibits the reaction [Chlorpyrifos results in increased positive regulation of reactive oxygen species biosynthetic process], in Hippocampus (PMID 35439518)
- Chlorpyrifos results in increased positive regulation of reactive oxygen species biosynthetic process, in Hippocampus (PMID 35439518)
- Chlorpyrifos results in decreased positive regulation of superoxide dismutase activity, in Testis (PMID 23172834)
- Chlorpyrifos results in increased positive regulation of superoxide dismutase activity, in Heart (PMID 31400774)
- Glutathione inhibits the reaction [Chlorpyrifos results in decreased positive regulation of superoxide dismutase activity], in Testis (PMID 23172834)
- [Propolis co-treated with Chlorpyrifos] results in increased positive regulation of superoxide dismutase activity, in Heart (PMID 31400774)
- [Propolis co-treated with Streptozocin co-treated with Chlorpyrifos] results in increased positive regulation of superoxide dismutase activity, in Heart (PMID 31400774)
- [Propolis co-treated with Streptozocin] promotes the reaction [Chlorpyrifos results in increased positive regulation of superoxide dismutase activity], in Heart (PMID 31400774)
- Propolis inhibits the reaction [[Streptozocin co-treated with Chlorpyrifos] results in increased positive regulation of superoxide dismutase activity], in Heart (PMID 31400774)
- [Streptozocin co-treated with Chlorpyrifos] results in increased positive regulation of superoxide dismutase activity, in Heart (PMID 31400774)
- Streptozocin promotes the reaction [Chlorpyrifos results in increased positive regulation of superoxide dismutase activity], in Heart (PMID 31400774)
- Streptozocin promotes the reaction [[Propolis co-treated with Chlorpyrifos] results in increased positive regulation of superoxide dismutase activity], in Heart (PMID 31400774)
- Chlorpyrifos results in decreased positive regulation of testosterone secretion, in Testis (PMID 23172834)
- Glutathione inhibits the reaction [Chlorpyrifos results in decreased positive regulation of testosterone secretion], in Testis (PMID 23172834)
- [Chlorpyrifos results in increased susceptibility to [Colforsin co-treated with Rolipram co-treated with Picrotoxin]] which results in increased positive regulation of translation, in Hippocampus (PMID 35137321)
- Chlorpyrifos results in decreased positive regulation of vesicle transport along microtubule, in Cerebral Cortex, Axons, Cells, Cultured (PMID 28600141)
- Chlorpyrifos affects post-embryonic digestive tract morphogenesis, in Gastrointestinal Tract (PMID 25643018)
- Chlorpyrifos promotes the reaction [Streptozocin results in increased protein oxidation], in Heart (PMID 31400774)
- Chlorpyrifos results in increased protein oxidation, in Serum (PMID 30990955)
- Chlorpyrifos results in increased protein oxidation, in Brain, Cerebrum (PMID 30990955)
- Chlorpyrifos results in increased protein oxidation, in Brain, Cerebellum (PMID 30990955)
- Propolis inhibits the reaction [[Streptozocin co-treated with Chlorpyrifos] results in increased protein oxidation], in Heart (PMID 31400774)
- Quercetin inhibits the reaction [Chlorpyrifos results in increased protein oxidation], in Serum (PMID 30990955)
- Quercetin inhibits the reaction [Chlorpyrifos results in increased protein oxidation], in Brain, Cerebrum (PMID 30990955)
- [Streptozocin co-treated with Chlorpyrifos] results in increased protein oxidation, in Heart (PMID 31400774)
- [Streptozocin results in increased susceptibility to Chlorpyrifos] which results in increased protein oxidation, in Heart (PMID 31400774)
- Chlorpyrifos results in decreased psychomotor behavior (PMID 26297601)
- Chlorpyrifos results in increased reactive oxygen species biosynthetic process, in PC12 Cells (PMID 30758894)
- Edaravone inhibits the reaction [Chlorpyrifos results in increased reactive oxygen species biosynthetic process], in PC12 Cells (PMID 30758894)
- NFE2L2 protein affects the reaction [Edaravone inhibits the reaction [Chlorpyrifos results in increased reactive oxygen species biosynthetic process]], in PC12 Cells (PMID 30758894)
- acetovanillone analog inhibits the reaction [[Chlorpyrifos affects reactive oxygen species metabolic process] which results in increased abundance of Reactive Oxygen Species], in Fetus, Mesencephalon, Dopaminergic Neurons, Cell Line, Transformed, Intracellular Space (PMID 29859868)
- Acetylcysteine inhibits the reaction [[Chlorpyrifos affects reactive oxygen species metabolic process] which results in increased abundance of Reactive Oxygen Species], in Fetus, Mesencephalon, Dopaminergic Neurons, Cell Line, Transformed (PMID 29859868)
- Chlorpyrifos affects reactive oxygen species metabolic process, in Fetus, Mesencephalon, Dopaminergic Neurons, Cell Line, Transformed, Intracellular Space (PMID 29859868)
- Chlorpyrifos affects reactive oxygen species metabolic process, in Brain (PMID 35448458)
- [Chlorpyrifos affects reactive oxygen species metabolic process] which results in increased abundance of Reactive Oxygen Species, in Fetus, Mesencephalon, Dopaminergic Neurons, Cell Line, Transformed, Intracellular Space (PMID 29859868)
- [Chlorpyrifos affects reactive oxygen species metabolic process] which results in increased abundance of Reactive Oxygen Species, in Brain (PMID 35448458)
- Metformin inhibits the reaction [[Chlorpyrifos affects reactive oxygen species metabolic process] which results in increased abundance of Reactive Oxygen Species], in Brain (PMID 35448458)
- STAT1 protein affects the reaction [[Chlorpyrifos affects reactive oxygen species metabolic process] which results in increased abundance of Reactive Oxygen Species], in Fetus, Mesencephalon, Dopaminergic Neurons, Cell Line, Transformed, Intracellular Space (PMID 29859868)
- [Pyridostigmine Bromide co-treated with Permethrin co-treated with Chlorpyrifos] affects regulation of delayed rectifier potassium channel activity, in Ganglia, Spinal, Nociceptors (PMID 26409647)
- [[Pyridostigmine Bromide co-treated with Permethrin co-treated with Chlorpyrifos] affects regulation of delayed rectifier potassium channel activity] which affects response to electrical stimulus, in Ganglia, Spinal, Nociceptors (PMID 26409647)
- Chlorpyrifos results in decreased regulation of dopamine metabolic process (PMID 26297601)
- [Chlorpyrifos results in decreased regulation of dopamine metabolic process] which results in decreased abundance of Dopamine (PMID 26297601)
- Chlorpyrifos inhibits the reaction [Phenylephrine results in increased regulation of systemic arterial blood pressure by baroreceptor feedback], in Cardiovascular System (PMID 29471072)
- Chlorpyrifos inhibits the reaction [Potassium Cyanide results in increased regulation of systemic arterial blood pressure by chemoreceptor signaling], in Cardiovascular System (PMID 29471072)
- Chlorpyrifos results in increased release of cytochrome c from mitochondria, in Fetus, Mesencephalon, Dopaminergic Neurons, Cell Line, Transformed, Mitochondria (PMID 29859868)
- STAT1 protein affects the reaction [Chlorpyrifos results in increased release of cytochrome c from mitochondria], in Fetus, Mesencephalon, Dopaminergic Neurons, Cell Line, Transformed, Mitochondria (PMID 29859868)
- Chlorpyrifos results in decreased respiratory system process, in Lung (PMID 31981688)
- Chlorpyrifos affects response to oxidative stress, in Heart (PMID 31400774)
- [Chlorpyrifos affects response to oxidative stress] which results in decreased abundance of Sulfhydryl Compounds, in Heart (PMID 31400774)
- Chlorpyrifos inhibits the reaction [Streptozocin affects response to oxidative stress], in Heart (PMID 31400774)
- Chlorpyrifos inhibits the reaction [[Streptozocin affects response to oxidative stress] which results in decreased abundance of Sulfhydryl Compounds], in Heart (PMID 31400774)
- [Propolis co-treated with Streptozocin co-treated with Chlorpyrifos] affects response to oxidative stress, in Heart (PMID 31400774)
- [[Propolis co-treated with Streptozocin co-treated with Chlorpyrifos] affects response to oxidative stress] which results in decreased abundance of Sulfhydryl Compounds, in Heart (PMID 31400774)
- [Streptozocin co-treated with Chlorpyrifos] affects response to oxidative stress, in Heart (PMID 31400774)
- [[Streptozocin co-treated with Chlorpyrifos] affects response to oxidative stress] which results in decreased abundance of Sulfhydryl Compounds, in Heart (PMID 31400774)
- Streptozocin inhibits the reaction [Chlorpyrifos affects response to oxidative stress], in Heart (PMID 31400774)
- Streptozocin inhibits the reaction [[Chlorpyrifos affects response to oxidative stress] which results in decreased abundance of Sulfhydryl Compounds], in Heart (PMID 31400774)
- Chlorpyrifos results in increased saliva secretion, in Mouth (PMID 31981688)
- Chlorpyrifos affects serotonin metabolic process, in Brain (PMID 32006337)
- [Chlorpyrifos affects serotonin metabolic process] which results in decreased abundance of Serotonin, in Brain (PMID 32006337)
- Chlorpyrifos promotes the reaction [[cypermethrin affects serotonin metabolic process] which results in decreased abundance of Serotonin], in Brain (PMID 32006337)
- cypermethrin promotes the reaction [[Chlorpyrifos affects serotonin metabolic process] which results in decreased abundance of Serotonin], in Brain (PMID 32006337)
- Chlorpyrifos results in decreased Sertoli cell proliferation, in Testis, Sertoli Cells (PMID 38522820)
- Chlorpyrifos inhibits the reaction [[Inulin affects short-chain fatty acid metabolic process] which results in increased abundance of Butyric Acid], in Digestive System (PMID 27760213)
- Chlorpyrifos inhibits the reaction [[Inulin affects short-chain fatty acid metabolic process] which results in increased abundance of Fatty Acids, Volatile], in Digestive System (PMID 27760213)
- Chlorpyrifos inhibits the reaction [[[Inulin affects short-chain fatty acid metabolic process] which results in increased abundance of Fatty Acids, Volatile] which results in increased abundance of Butyric Acid], in Digestive System (PMID 27760213)
- Chlorpyrifos affects social behavior (PMID 32179266)
- 3-(indol-3-yl)propionic acid inhibits the reaction [Chlorpyrifos results in decreased spermatogenesis], in Epididymis, Spermatozoa (PMID 34678318)
- 3-(indol-3-yl)propionic acid inhibits the reaction [[Chlorpyrifos results in decreased spermatogenesis] which affects sperm flagellum], in Epididymis, Sperm Tail (PMID 34678318)
- 3-(indol-3-yl)propionic acid inhibits the reaction [[Chlorpyrifos results in decreased spermatogenesis] which affects sperm head], in Epididymis, Sperm Head (PMID 34678318)
- 3-(indol-3-yl)propionic acid inhibits the reaction [[Chlorpyrifos results in decreased spermatogenesis] which affects sperm midpiece], in Epididymis, Sperm Midpiece (PMID 34678318)
- Chlorpyrifos results in decreased spermatogenesis, in Testis (PMID 23172834)
- Chlorpyrifos results in decreased spermatogenesis, in Epididymis, Spermatozoa (PMID 34678318)
- [Chlorpyrifos results in decreased spermatogenesis] which affects sperm flagellum, in Epididymis, Sperm Tail (PMID 34678318)
- [Chlorpyrifos results in decreased spermatogenesis] which affects sperm head, in Epididymis, Sperm Head (PMID 34678318)
- [Chlorpyrifos results in decreased spermatogenesis] which affects sperm midpiece, in Epididymis, Sperm Midpiece (PMID 34678318)
- Glutathione inhibits the reaction [Chlorpyrifos results in decreased spermatogenesis], in Testis (PMID 23172834)
- Chlorpyrifos affects sperm motility, in Epididymis (PMID 34060014)
- Chlorpyrifos results in decreased sperm motility, in Spermatozoa (PMID 33586219)
- [iprodione co-treated with Chlorpyrifos] affects sperm motility, in Epididymis (PMID 34060014)
- [iprodione co-treated with Chlorpyrifos] results in decreased sperm motility, in Spermatozoa (PMID 33586219)
- acetovanillone analog inhibits the reaction [[Chlorpyrifos affects superoxide anion generation] which results in increased abundance of Superoxides], in Fetus, Mesencephalon, Dopaminergic Neurons, Cell Line, Transformed (PMID 29859868)
- Chlorpyrifos affects superoxide anion generation, in Fetus, Mesencephalon, Dopaminergic Neurons, Cell Line, Transformed (PMID 29859868)
- [Chlorpyrifos affects superoxide anion generation] which results in increased abundance of Superoxides, in Fetus, Mesencephalon, Dopaminergic Neurons, Cell Line, Transformed (PMID 29859868)
- 3-(indol-3-yl)propionic acid inhibits the reaction [Chlorpyrifos results in decreased superoxide dismutase activity], in Hypothalamus (PMID 34678318)
- 3-(indol-3-yl)propionic acid inhibits the reaction [Chlorpyrifos results in decreased superoxide dismutase activity], in Epididymis (PMID 34678318)
- 3-(indol-3-yl)propionic acid inhibits the reaction [Chlorpyrifos results in decreased superoxide dismutase activity], in Testis (PMID 34678318)
- alpha-Tocopherol inhibits the reaction [Chlorpyrifos results in decreased superoxide dismutase activity], in Lung (PMID 25233897)
- [Chlorpyrifos co-treated with Dimethoate] results in decreased superoxide dismutase activity, in Serum (PMID 39419344)
- Chlorpyrifos results in decreased superoxide dismutase activity, in Brain (PMID 28373059, 30497708, 35448458)
- Chlorpyrifos results in decreased superoxide dismutase activity, in Ovary (PMID 28373059)
- Chlorpyrifos results in decreased superoxide dismutase activity, in Uterus (PMID 28373059)
- Chlorpyrifos results in decreased superoxide dismutase activity, in Mesencephalon (PMID 30267645)
- Chlorpyrifos results in decreased superoxide dismutase activity, in Cerebrum (PMID 30267645)
- Chlorpyrifos results in decreased superoxide dismutase activity, in Cerebellum (PMID 30267645)
- Chlorpyrifos results in decreased superoxide dismutase activity, in PC12 Cells (PMID 30758894)
- Chlorpyrifos results in decreased superoxide dismutase activity, in Liver (PMID 33908150)
- Chlorpyrifos results in decreased superoxide dismutase activity, in Kidney (PMID 33908150, 38849050)
- Chlorpyrifos results in decreased superoxide dismutase activity, in Hypothalamus (PMID 34678318)
- Chlorpyrifos results in decreased superoxide dismutase activity, in Epididymis (PMID 34678318)
- Chlorpyrifos results in decreased superoxide dismutase activity, in Testis (PMID 34678318)
- Chlorpyrifos results in decreased superoxide dismutase activity, in Lung (PMID 25233897)
- Chlorpyrifos results in decreased superoxide dismutase activity, in Serum (PMID 39419344)
- Chlorpyrifos results in increased superoxide dismutase activity, in Erythrocytes (PMID 29108776)
- [Curcumin co-treated with alpha-Tocopherol] inhibits the reaction [Chlorpyrifos results in decreased superoxide dismutase activity], in Lung (PMID 25233897)
- Curcumin inhibits the reaction [Chlorpyrifos results in decreased superoxide dismutase activity], in Lung (PMID 25233897)
- diphenyldiselenide inhibits the reaction [Chlorpyrifos results in decreased superoxide dismutase activity], in Mesencephalon (PMID 30267645)
- diphenyldiselenide inhibits the reaction [Chlorpyrifos results in decreased superoxide dismutase activity], in Cerebrum (PMID 30267645)
- diphenyldiselenide inhibits the reaction [Chlorpyrifos results in decreased superoxide dismutase activity], in Cerebellum (PMID 30267645)
- Edaravone inhibits the reaction [Chlorpyrifos results in decreased superoxide dismutase activity], in PC12 Cells (PMID 30758894)
- Farnesol inhibits the reaction [Chlorpyrifos results in decreased superoxide dismutase activity], in Kidney (PMID 38849050)
- gingerol inhibits the reaction [Chlorpyrifos results in decreased superoxide dismutase activity], in Brain (PMID 28373059)
- gingerol inhibits the reaction [Chlorpyrifos results in decreased superoxide dismutase activity], in Ovary (PMID 28373059)
- gingerol inhibits the reaction [Chlorpyrifos results in decreased superoxide dismutase activity], in Uterus (PMID 28373059)
- Hesperidin inhibits the reaction [Chlorpyrifos results in decreased superoxide dismutase activity], in Liver (PMID 33908150)
- Hesperidin inhibits the reaction [Chlorpyrifos results in decreased superoxide dismutase activity], in Kidney (PMID 33908150)
- kaempferol inhibits the reaction [Chlorpyrifos results in decreased superoxide dismutase activity], in Brain (PMID 30497708)
- NFE2L2 protein affects the reaction [Chlorpyrifos results in decreased superoxide dismutase activity], in PC12 Cells (PMID 30758894)
- NFE2L2 protein affects the reaction [Edaravone inhibits the reaction [Chlorpyrifos results in decreased superoxide dismutase activity]], in PC12 Cells (PMID 30758894)
- Chlorpyrifos results in increased tear secretion, in Tears (PMID 29471072)
- 3-(indol-3-yl)propionic acid inhibits the reaction [[Chlorpyrifos affects testosterone biosynthetic process] which results in decreased abundance of Testosterone], in Serum (PMID 34678318)
- Chlorpyrifos affects testosterone biosynthetic process, in Serum (PMID 34060014, 34678318)
- [Chlorpyrifos affects testosterone biosynthetic process] which results in decreased abundance of Testosterone, in Serum (PMID 34060014, 34678318)
- [iprodione co-treated with Chlorpyrifos] affects testosterone biosynthetic process, in Serum (PMID 34060014)
- [[iprodione co-treated with Chlorpyrifos] affects testosterone biosynthetic process] which results in decreased abundance of Testosterone, in Serum (PMID 34060014)
- Chlorpyrifos results in decreased transmission of nerve impulse, in Cerebral Cortex, Neurons, Cells, Cultured (PMID 38599286)
- [Propolis co-treated with Streptozocin co-treated with Chlorpyrifos] results in decreased triglyceride homeostasis, in Plasma (PMID 31400774)
- [[Propolis co-treated with Streptozocin co-treated with Chlorpyrifos] results in decreased triglyceride homeostasis] which results in increased abundance of Triglycerides, in Plasma (PMID 31400774)
- Propolis inhibits the reaction [[Streptozocin co-treated with Chlorpyrifos] results in decreased triglyceride homeostasis], in Plasma (PMID 31400774)
- Propolis inhibits the reaction [[[Streptozocin co-treated with Chlorpyrifos] results in decreased triglyceride homeostasis] which results in increased abundance of Triglycerides], in Plasma (PMID 31400774)
- [Streptozocin co-treated with Chlorpyrifos] results in decreased triglyceride homeostasis, in Plasma (PMID 31400774)
- [[Streptozocin co-treated with Chlorpyrifos] results in decreased triglyceride homeostasis] which results in increased abundance of Triglycerides, in Plasma (PMID 31400774)
- Chlorpyrifos affects triglyceride metabolic process, in Plasma (PMID 27760213)
- Chlorpyrifos affects triglyceride metabolic process, in Serum (PMID 39419344)
- [Chlorpyrifos affects triglyceride metabolic process] which results in increased abundance of Triglycerides, in Plasma (PMID 27760213)
- [Chlorpyrifos affects triglyceride metabolic process] which results in increased abundance of Triglycerides, in Serum (PMID 39419344)
- [Chlorpyrifos co-treated with Dimethoate] affects triglyceride metabolic process, in Serum (PMID 39419344)
- [[Chlorpyrifos co-treated with Dimethoate] affects triglyceride metabolic process] which results in increased abundance of Triglycerides, in Serum (PMID 39419344)
- Inulin inhibits the reaction [[Chlorpyrifos affects triglyceride metabolic process] which results in increased abundance of Triglycerides], in Plasma (PMID 27760213)
- Chlorpyrifos results in increased twitch skeletal muscle contraction, in Hindlimb, Muscle, Skeletal (PMID 31879696)
- Chlorpyrifos affects urea metabolic process, in Serum (PMID 33908150, 38849050)
- [Chlorpyrifos affects urea metabolic process] which results in increased abundance of Urea, in Serum (PMID 33908150, 38849050)
- [Chlorpyrifos affects urea metabolic process] which results in increased abundance of Urea, in Plasma (PMID 27268782)
- [[Chlorpyrifos co-treated with carbendazim] affects urea metabolic process] which results in increased abundance of Urea, in Plasma (PMID 27268782)
- [Chlorpyrifos co-treated with Dimethoate] affects urea metabolic process, in Serum (PMID 39419344)
- [[Chlorpyrifos co-treated with Dimethoate] affects urea metabolic process] which results in increased abundance of Urea, in Serum (PMID 39419344)
- Farnesol inhibits the reaction [[Chlorpyrifos affects urea metabolic process] which results in increased abundance of Urea], in Serum (PMID 38849050)
- Hesperidin inhibits the reaction [[Chlorpyrifos affects urea metabolic process] which results in increased abundance of Urea], in Serum (PMID 33908150)
- Ascorbic Acid inhibits the reaction [Chlorpyrifos affects xenobiotic metabolic process], in Liver (PMID 24283477)
- Chlorpyrifos affects xenobiotic metabolic process, in Liver (PMID 24283477)
